Left side:
- GMP [guanosine 5'-monophosphate(2−)]: CHEBI:58115; formula C10H12N5O8P, charge -2; SMILES Nc1nc2c(ncn2[C@@H]2O[C@H](COP(=O)([O-])[O-])[C@@H](O)[C@H]2O)c(=O)[nH]1
- NAD(+) [NAD(1−)]: CHEBI:57540; formula C21H26N7O14P2, charge -1; SMILES NC(=O)c1ccc[n+]([C@@H]2O[C@H](COP(=O)([O-])OP(=O)([O-])OC[C@H]3O[C@@H](n4cnc5c(N)ncnc54)[C@H](O)[C@@H]3O)[C@@H](O)[C@H]2O)c1
Right side:
- N(2)-(ADP-D-ribosyl)-GMP [N2-(ADP-D-ribosyl)-GMP(4−)]: CHEBI:142717; formula C25H31N10O21P3, charge -4; SMILES Nc1ncnc2c1ncn2[C@@H]1O[C@H](COP(=O)([O-])OP(=O)([O-])OC[C@H]2OC(Nc3nc4c(ncn4[C@@H]4O[C@H](COP(=O)([O-])[O-])[C@@H](O)[C@H]4O)c(=O)[nH]3)[C@H](O)[C@@H]2O)[C@@H](O)[C@H]1O
- nicotinamide: CHEBI:17154; formula C6H6N2O, charge 0; SMILES NC(=O)c1cccnc1
- H(+) [hydron]: CHEBI:15378; formula H, charge 1; SMILES [H+]
Reaction SMILES (left to right): NC1=NC2=C(N=CN2[C@@H]2O[C@H](COP(=O)([O-])[O-])[C@@H](O)[C@H]2O)C(=O)N1.NC(=O)C1=CC=C[N+]([C@@H]2O[C@H](COP(=O)([O-])OP(=O)([O-])OC[C@H]3O[C@@H](N4C=NC5=C4N=CN=C5N)[C@H](O)[C@@H]3O)[C@@H](O)[C@H]2O)=C1>>NC1=NC=NC2=C1N=CN2[C@@H]1O[C@H](COP(=O)([O-])OP(=O)([O-])OC[C@H]2OC(NC3=NC4=C(N=CN4[C@@H]4O[C@H](COP(=O)([O-])[O-])[C@@H](O)[C@H]4O)C(=O)N3)[C@H](O)[C@@H]2O)[C@@H](O)[C@H]1O.NC(=O)C1=CC=CN=C1.[H+]
Status: approved, chemically balanced.

Enzymes curated in Swiss-Prot (1 proteins, 1 organisms):
- Streptomyces coelicolor (strain ATCC BAA-471 / A3(2) / M145): SCO5461, Guanine-specific ADP-ribosyl transferase (Q9L1E4; experimental; PMID:23212047)

Literature: PMID:23212047

These participants make up RHEA:71883: GMP + NAD(+) = N(2)-(ADP-D-ribosyl)-GMP + nicotinamide + H(+)
